# Epithienamycin B
KEGG compound C17396

## Properties
  Formula: C13H16N2O5S
  Exact mass: 312.078
  Mol weight: 312.3415

## Cross-references
  PubChem: 96023749
  ChEBI: 81059
  KNApSAcK: C00018246
  NIKKAJI: J23.014F
